Pathway figure: Non-invasive tumor genotyping using radiogenomic biomarkers, a systematic review and oncology-wide pathway analysis
Paper: Non-invasive tumor genotyping using radiogenomic biomarkers, a systematic review and oncology-wide pathway analysis. Robin W. Jansen, et al. Oncotarget. 2018 Apr 13;9(28):20134-20155. PMC5929452, F3
Candidate Homo sapiens genes, from OCR of the figure and alias matching: MYBL2, RUNX3, PTGER4, NFATC1, NFYA, TCF3, RAB3A, NFATC2, YWHAH, GNB4, E2F3, ETS1, EPHA1, SP1, EGR1, NFE2, CASP7, LIG4, MYCN, ERG, EP300, ETS2, SKIL, BAD, RARA, CCNE1, TBX2, TIE1, EDNRB, RB1, IGH, ATF4, LAMA4, MYC, SOS2, KIT, CTNNB1, COMP, ATF2, IL7R, STAT3, THBD, BCL2, IGF1, HSF2, GABPA, SYK, RELA, PDGFRA, PTEN, TEK, MAPK1, FOXM1, EPOR, E2F1, GNG11, LPAR4, TP53, CD40, E2F2, KDM5B, PGR, IL12RB1, CHUK, PGF, NF1, EGFR, RAF1, IDH1, TLR2, IFNA17, EPO, FLT4, FGF11, CAMSAP2, RPTOR, PIK3CA, PIK3C2B, RELN, ANGPT2, TGFA, GNGT2, MGP, GNG3, PRKCA, EGF, PDGFD, TJP2, KRAS, KDF1, FGF13, ASCL1, VEGFA, MGMT, CSF3, FGF7, ITGAV, IGFBP2, PIK3R1, OSMR, NGFR, ADM, HRAS, IGFBP7, RHEB, IGF2, SHC2, CA9, TNC, KCNK3, HIF1AN, MMP7, MOK, ADORA3, YWHAE, FOXO1, POR, FOS, PDGFC, GNS, LAMC1, CHAD

Caption: Genes associated with degree of enhancement (N = 37) and genes associated with necrosis (N = 55) are depicted. The genes IDH1, NF1, TP53, PGF and EGFR are shared between both groups. The two gene sets were both enriched for PI3K-Akt signalling (enhancement: 12 common genes, Bonferroni corrected p < 0.0001; necrosis: 10 common genes, Bonferroni corrected p = 0.0005).
